PDE9A (Homo sapiens): relations recorded in HumanCyc
These relations were computed from reaction records, so a cited paper may support only one of the underlying steps.

PDE9A catalyses a step that follows the step catalysed by GUCY1A1 [PMID 1356371, 7777544, 7983048, 8557689, 9119368, 10037746 and 2 more]; GUCY1A2 [PMID 1356371, 7777544, 7983048, 8557689, 9119368, 10037746 and 2 more]; GUCY1B1 [PMID 1356371, 7777544, 7983048, 8557689, 9119368, 10037746 and 2 more]; GUCY1B2 [PMID 1356371, 7777544, 7983048, 8557689, 9119368, 10037746 and 2 more]; GUCY2C; GUCY2D [PMID 1356371, 7777544, 7983048, 8557689, 9119368, 10037746 and 2 more]; GUCY2F [PMID 1356371, 7777544, 7983048, 8557689, 9119368, 10037746 and 2 more]; NPR1; NPR2.
PDE9A catalyses a step that precedes the step catalysed by GUK1 [PMID 8663313]; NT5C2 [PMID 10766785].
PDE9A controls consumption of 3',5'-cyclic GMP(1-).
PDE9A controls production of guanosine 5'-monophosphate(2-) [PMID 8557689, 17307970].